SORL1 (Homo sapiens): relations recorded in PhosphoSitePlus

SORL1 has its phosphorylation controlled by ROCK2 [PMID 20015111, 21147781].